# 2,6-Dimethyl-5-methylene-3-oxo-heptanoyl-CoA
KEGG compound C11948

Properties:
Formula: C31H50N7O18P3S
Exact mass: 933.2146
Mol weight: 933.75

Reactions:
3-Hydroxy-2,6-dimethyl-5-methylene-heptanoyl-CoA + NAD+ <=> 2,6-Dimethyl-5-methylene-3-oxo-heptanoyl-CoA + NADH + H+ (R06413, EC 1.1.-.-)
2,6-Dimethyl-5-methylene-3-oxo-heptanoyl-CoA + CoA <=> 3-Isopropylbut-3-enoyl-CoA + Propanoyl-CoA (R06414, EC 2.3.1.-)

Pathways:
Pinene, camphor and geraniol degradation (map00907)

Cross-references:
PubChem: 14109
ChEBI: 29469
NIKKAJI: J2.777.898D
